A lipid-related gene of Macaca mulatta (LIPID MAPS Proteome Database).

KEGG pathways: Metabolic pathways; Sphingolipid metabolism
GO function: ceramide cholinephosphotransferase activity (IEA); sphingomyelin synthase activity (IEA)
GO process: cell growth (IEA); negative regulation of extrinsic apoptotic signaling pathway (IEA); sphingomyelin biosynthetic process (IEA)
GO component: Golgi trans cisterna (IEA); integral component of Golgi membrane (IEA)
Domains: Sphingomyelin synthase-like domain; Sterile alpha motif domain; Sterile alpha motif, type 1; Sterile alpha motif/pointed domain

This is SGMS1, sphingomyelin synthase 1 (Macaca mulatta).